Reaction: S-nitrosoglutathione (MNXM1095288) + NADH (MNXM10) + H(+) (MNXM1) = S-(hydroxysulfenamide)glutathione (MNXM165123) + NAD(+) (MNXM8)
Mass and charge balanced.
Compounds:
- S-nitrosoglutathione (MNXM1095288; chebi:145544), C10H15N4O7S, charge -1, SMILES [NH3+][C@@H](CCC(=O)N[C@@H](CSN=O)C(=O)NCC(=O)[O-])C(=O)[O-]
- NADH (MNXM10; chebi:57945), C21H27N7O14P2, charge -2, SMILES NC(=O)C1=CN([C@@H]2O[C@H](COP(=O)([O-])OP(=O)([O-])OC[C@H]3O[C@@H](N4C=NC5=C4N=CN=C5N)[C@H](O)[C@@H]3O)[C@@H](O)[C@H]2O)C=CC1
- H(+) (MNXM1; mnx:PROTON), H, charge 1, SMILES [H+]
- S-(hydroxysulfenamide)glutathione (MNXM165123; chebi:229723), C10H17N4O7S, charge -1, SMILES [NH3+][C@@H](CCC(=O)N[C@@H](CSNO)C(=O)NCC(=O)[O-])C(=O)[O-]
- NAD(+) (MNXM8; chebi:57540), C21H26N7O14P2, charge -1, SMILES NC(=O)C1=CC=C[N+]([C@@H]2O[C@H](COP(=O)([O-])OP(=O)([O-])OC[C@H]3O[C@@H](N4C=NC5=C4N=CN=C5N)[C@H](O)[C@@H]3O)[C@@H](O)[C@H]2O)=C1

The same reaction in each source database:
- MetaCyc: S-(hydroxysulfenamide)glutathione + NAD+ <= S-nitrosoglutathione + NADH + H+
- Rhea: S-nitrosoglutathione + NADH + H(+) = S-(hydroxysulfenamide)glutathione + NAD(+)
- ModelSEED: NAD + GSNHOH = NADH + H+ + GSNO

Names: S-(hydroxymethyl)glutathione dehydrogenase
EC numbers: 1.1.1.284 (S-(hydroxymethyl)glutathione dehydrogenase)
Source identifiers: MetaCyc RXN-17884, Rhea 78371, ModelSEED rxn45723
MetaNetX MNXR121236
